# enediyne core biosynthesis thioesterase
KEGG ortholog K15315
Symbol: sgcE10, mdpE10, ncsE10, kedE10, calE7, pksE10

## Reactions catalysed
3-Hydroxyhexadeca-4,6,8,10,12,14-hexaenoyl-[acp] <=> 1,3,5,7,9,11,13-Pentadecaheptaene + CO2 + Acyl-carrier protein (R11436)

## Pathways
Biosynthesis of enediyne antibiotics (map01059)
Biosynthesis of secondary metabolites (map01110)

## Functional classification
KEGG Orthology (KO) > Brite Hierarchies > Protein families: metabolism > Polyketide biosynthesis proteins
Polyketide biosynthesis proteins > Polyketide tailoring proteins > Hydrolase

## References
Horsman GP et al. Polyketide synthase chemistry does not direct biosynthetic divergence between 9- and 10-membered enediynes. Proc Natl Acad Sci U S A 107:11331-5 (2010) doi:10.1073/pnas.1003442107
Horsman GP et al. Iterative type I polyketide synthases for enediyne core biosynthesis. Methods Enzymol 459:97-112 (2009) doi:10.1016/S0076-6879(09)04605-9
Liu W et al. Biosynthesis of the enediyne antitumor antibiotic C-1027. Science 297:1170-3 (2002) PMID:12183628 [sgcE10]
Van Lanen SG et al. Characterization of the maduropeptin biosynthetic gene cluster from Actinomadura madurae ATCC 39144 supporting a unifying paradigm for enediyne biosynthesis. J Am Chem Soc 129:13082-94 (2007) PMID:17918933 [mdpE10]
Liu W et al. The neocarzinostatin biosynthetic gene cluster from Streptomyces carzinostaticus ATCC 15944 involving two iterative type I polyketide synthases. Chem Biol 12:293-302 (2005) PMID:15797213 [ncsE10]
Lohman JR et al. Cloning and sequencing of the kedarcidin biosynthetic gene cluster from Streptoalloteichus sp. ATCC 53650 revealing new insights into biosynthesis of the enediyne family of antitumor antibiotics. Mol Biosyst 9:478-91 (2013) PMID:23360970 [kedE10]
Ahlert J et al. The calicheamicin gene cluster and its iterative type I enediyne PKS. Science 297:1173-6 (2002) PMID:12183629 [calE7]
